EC 1.1.1.164: hexadecanol dehydrogenase

Class: Oxidoreductases (EC 1.-.-.-) > Acting on the CH-OH group of donors (EC 1.1.-.-) > With NAD(+) or NADP(+) as acceptor (EC 1.1.1.-)
Reaction catalysed:
- hexadecan-1-ol + NAD(+) = hexadecanal + NADH + H(+)
Rhea reactions: hexadecan-1-ol + NAD(+) = hexadecanal + NADH + H(+) (RHEA:22056)
Comments:
- The liver enzyme acts on long-chain alcohols from C8 to C16.
- The Euglena enzyme also oxidizes the corresponding aldehydes to fatty acids.
